Curated chemical-gene interactions, Comparative Toxicogenomics Database
Organism: Mus musculus

Interactions in context:
- Dinitrochlorobenzene inhibits the reaction [TXNRD1 protein affects the metabolism of the compound] (PMID 17229725)
- diphenyleneiodonium inhibits the reaction [TXNRD1 protein affects the metabolism of the compound] (PMID 17229725)
- Gold Sodium Thiomalate inhibits the reaction [TXNRD1 protein affects the metabolism of the compound] (PMID 17229725)
- TXNRD1 protein affects the metabolism of the compound (PMID 17229725)

Compound: Dithionitrobenzoic Acid (MeSH D004228)
